One subsystem of iJB785, a genome-scale metabolic model of Synechococcus elongatus PCC 7942: 6 reactions and 8 genes.

- ATP + L-Cysteine + L-Glutamate => ADP + Gamma-L-Glutamyl-L-cysteine + H+ + Phosphate in the cytosol. Gamma-glutamylcysteine synthetase (EC 6.3.2.2), encoded by SYNPCC7942_RS11455.
- ATP + Gamma-L-Glutamyl-L-cysteine + Glycine => ADP + Reduced glutathione + H+ + Phosphate in the cytosol. Glutathione synthetase (EC 6.3.2.3), encoded by SYNPCC7942_RS11815.
- Reduced glutathione + H2O => Cys Gly + L-Glutamate in the cytosol. Glutathione hydralase (periplasmic) (EC 3.4.19.13), encoded by SYNPCC7942_RS00940 or SYNPCC7942_RS13430.
- Cys Gly + H2O => L-Cysteine + Glycine in the cytosol. Alanyl aminopeptidase (cys-gly) (EC 3.4.11.2, 3.4.13.18, 3.4.11.23, 3.4.11.1, 3.4.13.-), encoded by SYNPCC7942_RS05815 or SYNPCC7942_RS06095.
- Reduced glutathione => 5-Oxoproline + Cys Gly in the cytosol. Glutathione-specific gamma-glutamylcyclotransferase, encoded by SYNPCC7942_RS05810.
- 5-Oxoproline + ATP + 2 H2O => ADP + L-Glutamate + H+ + Phosphate in the cytosol. 5-Oxoproline amidohydrolase (ATP-hydrolysing) (ir) (EC 3.5.2.9), encoded by SYNPCC7942_RS12145.

Subsystem: Metabolism of other amino acids: Glutathione metabolism